Causal activity model. Organism: Mus musculus.

1. prostaglandin-E synthase activity, enabled by Ptges3 [mutant phenotype: PMID 17719010]
   occurs in: cytosol [PMID 12835322]
   part of: cyclooxygenase pathway (primary output prostaglandin E2(1-)) [PMID 14566340, PMID 17719010]
   primary input: prostaglandin H2(1-)
   primary output: prostaglandin E2(1-)

2. prostaglandin-endoperoxide synthase activity
   arachidonate => prostaglandin H2(1-)
   occurs in: endoplasmic reticulum lumen [PMID 8521478]
   part of: cyclooxygenase pathway (primary output prostaglandin E2(1-)) [PMID 9463402]
Other statements:
- transporter activity (occurs in endoplasmic reticulum membrane; primary output prostaglandin H2(1-); primary input prostaglandin H2(1-))

Gene products: Ptges3

Model: Cyclooxygenase pathway 5 (Mouse)